Operon: asnT
Organism: Escherichia coli K-12 MG1655
Source: RegulonDB 14.5
Location: 2044549-2044624, forward strand
Promoter sequences: the transcription start is the capital letter

Genes in order:
1. asnT (b1977): tRNA-Asn(GUU)

Transcription units:
- asnT, from promoter asnTp (sigma70), start -8 from asnT, sequence aatgacttatgaaatttagtgttgacagacaaggtaccgctaagtaatattcgccccgttCacacgattcctctgtagttc; ends at a mapped terminator. Strong evidence, PMID 12000793.
